Compound: Thiamin diphosphate
KEGG compound C00068
Also called: Thiamine diphosphate; Thiamin pyrophosphate; TPP; ThPP

## Properties
Formula: C12H19N4O7P2S
Exact mass: 425.0450
Mol weight: 425.32

## Reactions
Pyruvate + Thiamin diphosphate <=> 2-(alpha-Hydroxyethyl)thiamine diphosphate + CO2 (R00014, EC 1.2.4.1, 2.2.1.6)
Thiamin diphosphate + H2O <=> Thiamin monophosphate + Orthophosphate (R00615, EC 3.6.1.15, 3.6.1.-)
ATP + Thiamin diphosphate <=> ADP + Thiamin triphosphate (R00616, EC 2.7.4.15)
ATP + Thiamin monophosphate <=> ADP + Thiamin diphosphate (R00617, EC 2.7.4.16)
Thiamin triphosphate + H2O <=> Thiamin diphosphate + Orthophosphate (R00618, EC 3.6.1.28)
ATP + Thiamine <=> AMP + Thiamin diphosphate (R00619, EC 2.7.6.2)
2-Oxoglutarate + Thiamin diphosphate <=> 3-Carboxy-1-hydroxypropyl-ThPP + CO2 (R00621, EC 1.2.4.2)
Acetaldehyde + Thiamin diphosphate <=> 2-(alpha-Hydroxyethyl)thiamine diphosphate (R00755, EC 4.1.1.1)
2-Acetolactate + Thiamin diphosphate <=> 2-(alpha-Hydroxyethyl)thiamine diphosphate + Pyruvate (R03050, EC 2.2.1.6)
2-(alpha-Hydroxyethyl)thiamine diphosphate + Enzyme N6-(lipoyl)lysine <=> [Dihydrolipoyllysine-residue acetyltransferase] S-acetyldihydrolipoyllysine + Thiamin diphosphate (R03270, EC 1.2.4.1)
3-Carboxy-1-hydroxypropyl-ThPP + Enzyme N6-(lipoyl)lysine <=> [Dihydrolipoyllysine-residue succinyltransferase] S-succinyldihydrolipoyllysine + Thiamin diphosphate (R03316, EC 1.2.4.2)
(S)-2-Acetolactate + Thiamin diphosphate <=> 2-(alpha-Hydroxyethyl)thiamine diphosphate + Pyruvate (R04672, EC 2.2.1.6)
2-Oxobutanoate + 2-(alpha-Hydroxyethyl)thiamine diphosphate <=> (S)-2-Aceto-2-hydroxybutanoate + Thiamin diphosphate (R04673, EC 2.2.1.6)
D-Xylulose 5-phosphate + Thiamin diphosphate <=> alpha,beta-Dihydroxyethyl-TPP + D-Glyceraldehyde 3-phosphate (R06861, EC 2.2.1.1, 2.2.1.3)
alpha,beta-Dihydroxyethyl-TPP + Formaldehyde <=> Thiamin diphosphate + Glycerone (R06862, EC 2.2.1.3)
Sedoheptulose 7-phosphate + Thiamin diphosphate <=> alpha,beta-Dihydroxyethyl-TPP + D-Ribose 5-phosphate (R06863, EC 2.2.1.1)
3-Methyl-2-oxobutanoic acid + Thiamin diphosphate <=> 2-Methyl-1-hydroxypropyl-ThPP + CO2 (R07599, EC 1.2.4.4)
2-Methyl-1-hydroxypropyl-ThPP + Enzyme N6-(lipoyl)lysine <=> [Dihydrolipoyllysine-residue (2-methylpropanoyl)transferase] S-(2-methylpropanoyl)dihydrolipoyllysine + Thiamin diphosphate (R07600, EC 1.2.4.4)
4-Methyl-2-oxopentanoate + Thiamin diphosphate <=> 3-Methyl-1-hydroxybutyl-ThPP + CO2 (R07601, EC 1.2.4.4)
3-Methyl-1-hydroxybutyl-ThPP + Enzyme N6-(lipoyl)lysine <=> [Dihydrolipoyllysine-residue (2-methylpropanoyl)transferase] S-(3-methylbutanoyl)dihydrolipoyllysine + Thiamin diphosphate (R07602, EC 1.2.4.4)
(S)-3-Methyl-2-oxopentanoic acid + Thiamin diphosphate <=> 2-Methyl-1-hydroxybutyl-ThPP + CO2 (R07603, EC 1.2.4.4)
2-Methyl-1-hydroxybutyl-ThPP + Enzyme N6-(lipoyl)lysine <=> [Dihydrolipoyllysine-residue (2-methylpropanoyl)transferase] S-(2-methylbutanoyl)dihydrolipoyllysine + Thiamin diphosphate (R07604, EC 1.2.4.4)
2-Oxobutanoate + Thiamin diphosphate <=> 2-(alpha-Hydroxypropyl)thiamine diphosphate + CO2 (R10996, EC 1.2.4.4)
2-(alpha-Hydroxypropyl)thiamine diphosphate + Enzyme N6-(lipoyl)lysine <=> Enzyme N6-(S-propyldihydrolipoyl)lysine + Thiamin diphosphate (R10997, EC 1.2.4.4)
Thiamin diphosphate + ADP <=> Thiamin triphosphate + AMP (R11319, EC 2.7.4.3)
2-Oxoadipate + Thiamin diphosphate <=> 4-Carboxy-1-hydroxybutyryl-ThPP + CO2 (R13166, EC 1.2.4.-)
4-Carboxy-1-hydroxybutyryl-ThPP + Enzyme N6-(lipoyl)lysine <=> [Dihydrolipoyllysine-residue succinyltransferase] S-glutaryldihydrolipoyllysine + Thiamin diphosphate (R13167, EC 1.2.4.-)

## Pathways
Glycolysis / Gluconeogenesis (map00010)
Citrate cycle (TCA cycle) (map00020)
Valine, leucine and isoleucine degradation (map00280)
Lysine degradation (map00310)
Pyruvate metabolism (map00620)
Propanoate metabolism (map00640)
Thiamine metabolism (map00730)
Lipoic acid metabolism (map00785)
Metabolic pathways (map01100)
Biosynthesis of cofactors (map01240)
Vitamin digestion and absorption (map04977)

## Modules
Thiamine biosynthesis, prokaryotes, AIR (+ DXP/tyrosine) => TMP/TPP (M00127)
Pyruvate oxidation, pyruvate => acetyl-CoA (M00307)
Thiamine biosynthesis, prokaryotes, AIR (+ DXP/glycine) => TMP/TPP (M00895)
Thiamine biosynthesis, archaea, AIR (+ NAD+) => TMP/TPP (M00896)
Thiamine biosynthesis, plants, AIR (+ NAD+) => TMP/thiamine/TPP (M00897)
Thiamine biosynthesis, pyridoxal-5P => TMP/thiamine/TPP (M00898)

## Classification
Compounds with biological roles > Vitamins and cofactors > Cofactors > Coenzymes

## Cross-references
PubChem: 3368
KNApSAcK: C00019627
PDB-CCD: TDP[PDBj] TPP[PDBj]
NIKKAJI: J184.400H J232.214E
